Alkaloid biosynthesis in Theobroma cacao (Cacao) (Cocoa)

Class: Alkaloid biosynthesis

Member: 7-methylxanthine methyltransferase 1, gene BTS1, UniProt A0A061FMF5, EC 2.1.1.159
  7-methylxanthine + S-adenosyl-L-methionine => theobromine + S-adenosyl-L-homocysteine + H(+) [RHEA:24604] PMID:16333668
  Cofactors: Mg(2+)
  Function: Involved in the biosynthesis of theobromine (PubMed:16333668). Catalyzes the conversion of 7-methylxanthine (7mX) to theobromine but not able to convert paraxanthine to caffeine (PubMed:16333668).
  Evidence for the pathway: experimental (PMID:16333668)
Member: Probable 7-methylxanthine methyltransferase 2, gene TCM_042578, UniProt A0A061FKL9, EC 2.1.1.159
  7-methylxanthine + S-adenosyl-L-methionine => theobromine + S-adenosyl-L-homocysteine + H(+) [RHEA:24604]
  Cofactors: Mg(2+)
  Evidence for the pathway: by similarity
Member: Probable 7-methylxanthine methyltransferase 4, gene TCM_042580, UniProt A0A061FLA2, EC 2.1.1.159
  7-methylxanthine + S-adenosyl-L-methionine => theobromine + S-adenosyl-L-homocysteine + H(+) [RHEA:24604]
  Cofactors: Mg(2+)
  Function: Involved in the biosynthesis of theobromine.
  Evidence for the pathway: by similarity
Member: Probable 7-methylxanthine methyltransferase 3, gene TCM_042584, UniProt A0A061FTC2, EC 2.1.1.159
  7-methylxanthine + S-adenosyl-L-methionine => theobromine + S-adenosyl-L-homocysteine + H(+) [RHEA:24604]
  Cofactors: Mg(2+)
  Function: Involved in the biosynthesis of theobromine.
  Evidence for the pathway: by similarity
Member: Probable 7-methylxanthine methyltransferase 5, gene TCM_042587, UniProt A0A061FKM4, EC 2.1.1.159
  7-methylxanthine + S-adenosyl-L-methionine => theobromine + S-adenosyl-L-homocysteine + H(+) [RHEA:24604]
  Cofactors: Mg(2+)
  Evidence for the pathway: by similarity
